Caption: The nervous system-specific miRNA miR-124 is absent from neural stem cells (NSCs) but is expressed in their differentiating progeny, starting in transit-amplifying progenitor (TAP) cells and increasing in neuroblasts (NBs) and mature neurons. miR-124 promotes neural differentiation, in part by directly repressing the NSC determinant SRY-box containing 9 (Sox9). Inhibition of miR-124 impairs adult neurogenesis by impairing cell fate transitions, as indicated. Ectopic miR-124 promotes premature neuronal differentiation yielding a transient increase in neurogenesis. This effect fades as the NSC pool is depleted via the loss of self-renewing divisions. (B) miR-124 is maintained in mature neurons and affects neural function and behavior. Double knockouts of the genes encoding the cAMP binding proteins EPAC1 (also known as Rap guanine nucleotide exchange factor 3, RPGF3) and EPAC2 impair long term potentiation (LTP) and cause defective learning and social interactions. Remarkably, miR-124 is not only transcriptionally upregulated in EPAC mutants, but substantially mediates their phenotype. Delivery of miR-124 antagomirs did not affect synaptic transmission, but restored LTP and normal behavior in EPAC mutants. Reciprocally, adenoviral-mediated overexpression of miR-124 in adult hippocampus and prefrontal cortex, respectively, induced learning and social behavior phenotypes characteristic of EPAC mutants. Finally, adult knockdown of the miR-124 target early growth response 1 (Egr1, also known as Zif268) phenocopied behavioral defects of miR-124 overexpression, implicating it as a key target in this pathway.
Paper: Adult-specific functions of animal microRNAs. Kailiang Sun, et al. Nat Rev Genet. ;14(8):535-548. PMC4136762, F3
Pathway figure: Adult-specific functions of animal microRNAs
